Organism: Moorella thermoacetica (strain ATCC 39073 / JCM 9320)

Sub-pathway: XMP from xanthine
Step 1 of 1: Xanthine phosphoribosyltransferase, gene xpt (Moth_0720), UniProt Q2RKK1, EC 2.4.2.22
  XMP + diphosphate = xanthine + 5-phospho-alpha-D-ribose 1-diphosphate [RHEA:10800]
  Location: Cytoplasm
  Evidence for the pathway: by sequence model

Pathway: XMP biosynthesis via salvage pathway (purine metabolism) in Moorella thermoacetica (strain ATCC 39073 / JCM 9320).
